One subsystem of iAM_Pf480, a genome-scale metabolic model of Plasmodium falciparum 3D7: 3 reactions and 7 genes.
The model file names no subsystems; reactions are grouped by the subsystem or pathway that their identifiers have in BiGG, VMH, KEGG or MetaCyc, so a group may be only a fragment of its pathway.

1. Glycine hydroxymethyltransferase, reversible, EC 2.1.2.1
   L-Serine + 5,6,7,8-Tetrahydrofolate ⇌ Glycine + H2O + 5,10-Methylenetetrahydrofolate  (cytosol)
   Genes: PF3D7_1235600 or PF3D7_1456100

2. Glycerate kinase, EC 2.7.1.31, 2.7.1.165
   ATP + (R)-Glycerate → D-Glycerate 2-phosphate + ADP + H+  (cytosol)
   Genes: PF3D7_1351600

3. Glycine cleavage system  mitochondrial, EC 1.4.4.2, 1.8.1.4, 2.1.2.10
   Glycine + NAD+ + 5,6,7,8-Tetrahydrofolate → CO2 + 5,10-Methylenetetrahydrofolate + NADH + Ammonium  (mitochondria)
   Genes: GCVH and LPD1 and (GCVT or PF3D7_1452200)

Genes: PF3D7_1235600, PF3D7_1456100, PF3D7_1351600, GCVH, LPD1, GCVT, PF3D7_1452200

Subsystem: Glycine and Serine Metabolism